OptFlux repository model iMF721: genome-scale metabolic model of an organism that the file does not name

The model has 1322 reactions, 1266 metabolites and 724 genes. Metabolites by compartment: cytosol 1035, boundary 116, extracellular 115.
The model file names no subsystems; reactions are grouped by the subsystem or pathway that their identifiers have in BiGG, VMH, KEGG or MetaCyc, so a group may be only a fragment of its pathway.

Subsystems (reactions, genes):
- Reactions with no subsystem: 397, 166
- Exchange and demand reactions: 111, 0
- Transport: 90, 77
- Purine metabolism: 65, 45
- Pyrimidine metabolism: 50, 40
- Fatty acid biosynthesis: 33, 21
- Porphyrin and chlorophyll metabolism: 29, 24
- Glycine, serine and threonine metabolism: 28, 32
- Arginine and proline metabolism: 28, 28
- Valine, leucine and isoleucine degradation: 22, 22
- Aminoacyl-tRNA biosynthesis: 20, 20
- Alanine, aspartate and glutamate metabolism: 19, 24
- Cysteine and methionine metabolism: 19, 19
- Glycolysis / Gluconeogenesis: 19, 24
- Phenylalanine, tyrosine and tryptophan biosynthesis: 18, 16
- Fatty acid elongation: 18, 12
- Lipopolysaccharide biosynthesis: 16, 15
- Nicotinate and nicotinamide metabolism: 16, 14
- Folate biosynthesis: 15, 14
- Histidine metabolism: 15, 13
- Pentose phosphate pathway: 15, 14
- Ubiquinone and other terpenoid-quinone biosynthesis: 14, 12
- Amino sugar and nucleotide sugar metabolism: 14, 12
- Glyoxylate and dicarboxylate metabolism: 13, 11
- Citrate cycle (TCA cycle): 12, 12
- Terpenoid backbone biosynthesis: 12, 8
- Pantothenate and CoA biosynthesis: 12, 12
- Valine, leucine and isoleucine biosynthesis: 11, 9
- Glutathione metabolism: 10, 18
- Glycerophospholipid metabolism: 10, 10
- One carbon pool by folate: 10, 8
- Lysine biosynthesis: 9, 11
- Riboflavin metabolism: 9, 9
- Vitamin B6 metabolism: 9, 9
- Pyruvate metabolism: 9, 12
- Propanoate metabolism: 8, 9
- Glycerolipid metabolism: 8, 9
- Phenylalanine metabolism: 7, 10
- Peptidoglycan biosynthesis: 7, 6
- Thiamine metabolism: 6, 4
- Fatty Acid Degradation: 5, 13
- Biotin metabolism: 5, 5
- Fructose and mannose metabolism: 4, 6
- beta-Alanine metabolism: 4, 3
- Tyrosine metabolism: 4, 4
- Lysine degradation: 3, 7
- Streptomycin biosynthesis: 3, 4
- Sulfur metabolism: 3, 4
- Nitrogen metabolism: 3, 2
- Synthesis and degradation of ketone bodies: 3, 6
- D-Glutamine and D-glutamate metabolism: 3, 3
- Galactose metabolism: 3, 3
- Carbon fixation in photosynthetic organisms: 2, 5
- long-chain fatty acid activation: 2, 4
- Inositol phosphate metabolism: 2, 2
- aerobic respiration I (cytochrome c): 2, 5
- glycerol-3-phosphate to cytochrome bo oxidase electron transfer: 2, 1
- Methane metabolism: 2, 7
- Cyanoamino acid metabolism: 2, 2
- Pentose and glucuronate interconversions: 2, 2
- superpathway of chorismate metabolism: 2, 3
- D-Alanine metabolism: 2, 2
- Starch and sucrose metabolism: 2, 3
- Taurine and hypotaurine metabolism: 2, 2
- Biosynthesis of siderophore group nonribosomal peptides: 2, 2
- ATP biosynthesis: 1, 9
- pentose phosphate pathway (oxidative branch) I: 1, 1
- superoxide radicals degradation: 1, 1
- Aminobenzoate degradation: 1, 3
- Tropane, piperidine and pyridine alkaloid biosynthesis: 1, 0
- L-lysine biosynthesis I: 1, 2
- superpathway of histidine, purine, and pyrimidine biosynthesis: 1, 1
- Lipid A-core biosynthesis (E. coli K-12): 1, 1
- Benzoate degradation: 1, 1
- aminopropanol phosphate biosynthesis II: 1, 0
- rubber biosynthesis: 1, 1
- glycerol degradation I: 1, 1
- ophiobolin F biosynthesis: 1, 2
- L-valine degradation I: 1, 1
- superpathway of (Kdo)2-lipid A biosynthesis: 1, 1
- Carbon fixation pathways in prokaryotes: 1, 4
- pyruvate fermentation to hexanol (engineered): 1, 6
- (aminomethyl)phosphonate degradation: 1, 1
- superpathway of phospholipid biosynthesis I (bacteria): 1, 3
- pyruvate fermentation to propanoate I: 1, 1

Biomass reaction Biomass assembly reaction: 0.05 5-Methyltetrahydrofolate [cytosol] + 5e-05 Acetyl-CoA [cytosol] + 0.001 AMP [cytosol] + 5e-06 CoA [cytosol] + 5e-06 FAD [cytosol] + 0.00215 NAD [cytosol] + 5e-06 NADH [cytosol] + 0.00013 NADP [cytosol] + 0.0004 NADPH [cytosol] + 0.035 Putrescine [cytosol] + 0.007 Spermidine [cytosol] + 3e-06 Succinyl-CoA [cytosol] + 0.003 UDP-glucose [cytosol] + 0.47 Glycogen [cytosol] + 0.0114 Lipooligosaccharide_C39H75O54P5 [cytosol] + 0.001608 DNA [cytosol] + 0.0277812 generic peptidoglycan (mass) [extracellular] + 0.069 Phosphatidylethanolamine [cytosol] + 0.0200076 Phosphatidylglycerol [cytosol] + 0.002818 RNA transcription [cytosol] + 0.000487 Protein [cytosol] + 6.9e-05 1,2-diacyl-sn-glycerol 3-phosphate [cytosol] + 0.010152 Glycerophosphoethanolamine [cytosol] + 40 ATP [cytosol] + 40 H2O [cytosol] => 40 ADP [cytosol] + 40 Phosphate [cytosol] + 40 H+ [cytosol] + Biomass [cytosol]